RHEA:35607: acetoin + NADP(+) = diacetyl + NADPH + H(+)

Left side:
- acetoin: CHEBI:15688; formula C4H8O2, charge 0; SMILES CC(=O)C(C)O
- NADP(+) [NADP(3−)]: CHEBI:58349; formula C21H25N7O17P3, charge -3; SMILES NC(=O)c1ccc[n+]([C@@H]2O[C@H](COP(=O)([O-])OP(=O)([O-])OC[C@H]3O[C@@H](n4cnc5c(N)ncnc54)[C@H](OP(=O)([O-])[O-])[C@@H]3O)[C@@H](O)[C@H]2O)c1
Right side:
- diacetyl [butane-2,3-dione]: CHEBI:16583; formula C4H6O2, charge 0; SMILES CC(=O)C(C)=O
- NADPH [NADPH(4−)]: CHEBI:57783; formula C21H26N7O17P3, charge -4; SMILES NC(=O)C1=CN([C@@H]2O[C@H](COP(=O)([O-])OP(=O)([O-])OC[C@H]3O[C@@H](n4cnc5c(N)ncnc54)[C@H](OP(=O)([O-])[O-])[C@@H]3O)[C@@H](O)[C@H]2O)C=CC1
- H(+) [hydron]: CHEBI:15378; formula H, charge 1; SMILES [H+]
Reaction SMILES (left to right): CC(=O)C(C)O.NC(=O)C1=CC=C[N+]([C@@H]2O[C@H](COP(=O)([O-])OP(=O)([O-])OC[C@H]3O[C@@H](N4C=NC5=C4N=CN=C5N)[C@H](OP(=O)([O-])[O-])[C@@H]3O)[C@@H](O)[C@H]2O)=C1>>CC(=O)C(C)=O.NC(=O)C1=CN([C@@H]2O[C@H](COP(=O)([O-])OP(=O)([O-])OC[C@H]3O[C@@H](N4C=NC5=C4N=CN=C5N)[C@H](OP(=O)([O-])[O-])[C@@H]3O)[C@@H](O)[C@H]2O)C=CC1.[H+]
Status: approved, chemically balanced.
Gene Ontology function: GO:0004090 carbonyl reductase (NADPH) activity
Cross-references: MetaCyc ACETOINDEHYDROG-A-RXN; KEGG R02856
Specific form of: a secondary alcohol + NADP(+) = a ketone + NADPH + H(+) (RHEA:19257)

Enzymes curated in Swiss-Prot (7 proteins, 6 organisms):
- Cavia porcellus (Guinea pig): DCXR, L-xylulose reductase (Q920N9; physiological direction right-to-left; experimental; PMID:11882650)
- Homo sapiens (Human): AKR1B15, Aldo-keto reductase family 1 member B15 (C9JRZ8; experimental; PMID:26222439); DCXR, L-xylulose reductase (Q7Z4W1; physiological direction right-to-left; experimental; PMID:11882650, PMID:15103634, PMID:19337691)
- Mesocricetus auratus (Golden hamster): DCXR, L-xylulose reductase (Q91XV4; physiological direction right-to-left; experimental; PMID:11882650)
- Rattus norvegicus (Rat): Dcxr, L-xylulose reductase (Q920P0; physiological direction right-to-left; experimental; PMID:11882650, PMID:12604240)
- Bos taurus (Bovine): DCXR, L-xylulose reductase (Q1JP75; physiological direction right-to-left; by similarity)
- Mus musculus (Mouse): Dcxr, L-xylulose reductase (Q91X52; physiological direction right-to-left; curator inference; PMID:11882650)

Literature: PMID:26222439
